iECIAI1_1343: Tyrosine, Tryptophan, and Phenylalanine Metabolism
Organism: Escherichia coli IAI1
23 reactions and 24 genes.
The model file names no subsystems; reactions are grouped by the subsystem or pathway that their identifiers have in BiGG, VMH, KEGG or MetaCyc, so a group may be only a fragment of its pathway.

1. 3-deoxy-D-arabino-heptulosonate 7-phosphate synthetase (DDPA), EC 2.5.1.54
   D-Erythrose 4-phosphate + H2O + Phosphoenolpyruvate → 2-Dehydro-3-deoxy-D-arabino-heptonate 7-phosphate + Phosphate  (cytosol)
   Genes: aroF [ECIAI1_2722] or aroG [ECIAI1_0722] or aroH [ECIAI1_1759]
   Rhea 14718, 14719; KEGG R01826; MetaNetX MNXR97218

2. 3-dehydroquinate synthase (DHQS), EC 4.2.3.4
   2-Dehydro-3-deoxy-D-arabino-heptonate 7-phosphate → 3-Dehydroquinate + Phosphate  (cytosol)
   Genes: aroB [ECIAI1_3527]
   Rhea 21968, 21970; KEGG R03083; MetaNetX MNXR97447

3. 3-dehydroquinate dehydratase, irreversible (DHQTi), EC 4.2.1.10
   3-Dehydroquinate → 3-Dehydroshikimate + H2O  (cytosol)
   Genes: aroD [ECIAI1_1746]
   Rhea 21099, 21097; KEGG R03084; MetaNetX MNXR97449

4. Shikimate dehydrogenase (SHK3Dr), EC 1.1.1.25, 1.1.1.282
   3-Dehydroshikimate + H+ + NADPH ⇌ NADP+ + Shikimate  (cytosol)
   Genes: ydiB [ECIAI1_1745] or aroE [ECIAI1_3431]
   Rhea 17739, 17738; KEGG R02413; MetaNetX MNXR104378

5. Shikimate kinase (SHKK), EC 2.7.1.71
   ATP C10H12N5O13P3 + Shikimate → ADP C10H12N5O10P2 + H+ + Shikimate 5-phosphate  (cytosol)
   Genes: aroK [ECIAI1_3528] or aroL [ECIAI1_0388]
   Rhea 13121, 13122; KEGG R02412; MetaNetX MNXR104379

6. 3-phosphoshikimate 1-carboxyvinyltransferase (PSCVT), EC 2.5.1.19
   Phosphoenolpyruvate + Shikimate 5-phosphate ⇌ 5-O-(1-Carboxyvinyl)-3-phosphoshikimate + Phosphate  (cytosol)
   Genes: aroA [ECIAI1_0948]
   Rhea 21259, 21257; KEGG R03460; MetaNetX MNXR103226

7. Chorismate synthase (CHORS), EC 4.2.3.5
   5-O-(1-Carboxyvinyl)-3-phosphoshikimate → Chorismate + Phosphate  (cytosol)
   Genes: aroC [ECIAI1_2406]
   Rhea 21020, 21023; KEGG R01714; MetaNetX MNXR96709

8. Anthranilate synthase (ANS), EC 4.1.3.27
   Chorismate + L-Glutamine → Anthranilate + L-Glutamate + H+ + Pyruvate  (cytosol)
   Genes: trpD [ECIAI1_1283] and trpE [ECIAI1_1284]
   Rhea 21734, 21733; KEGG R00986; MetaNetX MNXR95843

9. Anthranilate phosphoribosyltransferase (ANPRT), EC 2.4.2.18
   Anthranilate + 5-Phospho-alpha-D-ribose 1-diphosphate → Diphosphate + N-(5-Phospho-D-ribosyl)anthranilate  (cytosol)
   Genes: trpD [ECIAI1_1283]
   Rhea 11771, 11770; KEGG R01073; MetaNetX MNXR95842

10. Phosphoribosylanthranilate isomerase (irreversible) (PRAIi), EC 5.3.1.24
   N-(5-Phospho-D-ribosyl)anthranilate → 1-(2-Carboxyphenylamino)-1-deoxy-D-ribulose 5-phosphate  (cytosol)
   Genes: trpC [ECIAI1_1282]
   Rhea 21543, 21542; KEGG R03509; MetaNetX MNXR103156

11. Indole-3-glycerol-phosphate synthase (IGPS), EC 4.1.1.48
   1-(2-Carboxyphenylamino)-1-deoxy-D-ribulose 5-phosphate + H+ → C'-(3-Indolyl)-glycerol 3-phosphate + CO2 + H2O  (cytosol)
   Genes: trpC [ECIAI1_1282]
   Rhea 23476, 23479; KEGG R03508; MetaNetX MNXR100814

12. Tryptophan synthase (indoleglycerol phosphate) (TRPS1), EC 4.2.1.20
   C'-(3-Indolyl)-glycerol 3-phosphate + L-Serine → Glyceraldehyde 3-phosphate + H2O + L-Tryptophan  (cytosol)
   Genes: trpA [ECIAI1_1280] and trpB [ECIAI1_1281]
   Rhea 10535, 10533; KEGG R02722; MetaNetX MNXR104343

13. Tryptophanase (L-tryptophan) (TRPAS2), EC 4.1.99.1
   H2O + L-Tryptophan ⇌ Indole + Ammonium + Pyruvate  (cytosol)
   Genes: tnaA [ECIAI1_3887]
   Rhea 19556, 19553; KEGG R00673; MetaNetX MNXR104941

14. Tryptophan synthase (indole) (TRPS2), EC 4.2.1.122, 4.2.1.20
   Indole + L-Serine → H2O + L-Tryptophan  (cytosol)
   Genes: trpA [ECIAI1_1280] and trpB [ECIAI1_1281]
   Rhea 26436, 26435; KEGG R00674; MetaNetX MNXR104946

15. Tryptophan synthase (indoleglycerol phosphate) (TRPS3), EC 4.1.2.8, 4.2.1.20
   C'-(3-Indolyl)-glycerol 3-phosphate → Glyceraldehyde 3-phosphate + Indole  (cytosol)
   Genes: trpA [ECIAI1_1280] and trpB [ECIAI1_1281]
   Rhea 14082, 14081; KEGG R02340; MetaNetX MNXR99889

16. Acetyl-CoA:anthranilate acetyltransferase (ACANTHAT)
   Acetyl-CoA + Anthranilate → N-Acetylanthranilate + CoA  (cytosol)
   Genes: nhoA [ECIAI1_1466]
   Rhea 28551, 28550; MetaNetX MNXR95213

17. Phenylalanine transaminase (PHETA1), EC 2.6.1.57, 2.6.1.5, 2.6.1.9, 2.6.1.1
   2-Oxoglutarate + L-Phenylalanine ⇌ L-Glutamate + Phenylpyruvate  (cytosol)
   Genes: tyrB [ECIAI1_4285] or aspC [ECIAI1_0969] or ilvE [ECIAI1_3957]
   Rhea 25153, 25155; KEGG R00694; MetaNetX MNXR126234

18. Tyrosine transaminase (TYRTA), EC 2.6.1.57, 2.6.1.5, 2.6.1.9, 2.6.1.1
   2-Oxoglutarate + L-Tyrosine ⇌ 3-(4-Hydroxyphenyl)pyruvate + L-Glutamate  (cytosol)
   Genes: tyrB [ECIAI1_4285] or aspC [ECIAI1_0969]
   Rhea 15094, 15096; KEGG R00734; MetaNetX MNXR105000

19. Chorismate mutase (CHORM), EC 5.4.99.5
   Chorismate → Prephenate  (cytosol)
   Genes: pheA [ECIAI1_2720] or tyrA [ECIAI1_2721]
   Rhea 13897, 13899; KEGG R01715; MetaNetX MNXR96708

20. Prephenate dehydrogenase (PPND), EC 1.3.1.12
   NAD+ + Prephenate → 3-(4-Hydroxyphenyl)pyruvate + CO2 + NADH  (cytosol)
   Genes: tyrA [ECIAI1_2721]
   Rhea 13872, 13870; KEGG R01728; MetaNetX MNXR103121

21. Prephenate dehydratase (PPNDH), EC 4.2.1.91, 4.2.1.51
   H+ + Prephenate → CO2 + H2O + Phenylpyruvate  (cytosol)
   Genes: pheA [ECIAI1_2720]
   Rhea 21648, 21649; KEGG R01373; MetaNetX MNXR126086

22. Quinate dehydrogenase (QUINDH), EC 1.1.1.24, 1.1.1.282
   NAD+ + Quinate ⇌ 3-Dehydroquinate + 2 H+ + NADH  (cytosol)
   Genes: ydiB [ECIAI1_1745]
   Rhea 22365, 22367; KEGG R01872; MetaNetX MNXR103398

23. Phospho-L-tyrosine phosphatase (periplasmic) (TYRPpp)
   H2O + Phosphotyrosine → Phosphate + L-Tyrosine  (periplasm)
   Genes: aphA [ECIAI1_4287]
   Rhea 30866, 30863; MetaNetX MNXR104998